EC 3.1.1.1: carboxylesterase (BRENDA) (part 22 of 22)
Reaction: a carboxylic ester + H2O = an alcohol + a carboxylate

Yao, J.; Chen, X.; Zheng, F.; Zhan, C.G. Catalytic reaction mechanism for drug metabolism in human carboxylesterase-1 cocaine hydrolysis pathway (2018), Mol. Pharm., 15, 3871-3880 .
Organisms: Homo sapiens
Protein: CES1 (P23141)
Reaction and mechanism: a carboxylic ester + H2O = an alcohol + a carboxylate (catalytic mechanism for hydrolysis occurring at the methyl ester group in CE-1-cocaine, quantum mechanical/molecular mechanical (QM/MM) reaction-coordinate calculations, overview)
Natural substrates and products: cocaine + H2O -> O-benzoylecgonine + methanol (CE-1 is responsible for the methyl ester hydrolysis of cocaine); in comparison with the (-)-cocaine hydrolysis (benzoyl ester) in vivo, the faster (-)-cocaine hydrolysis (methyl ester) in vivo is solely due to the high abundance of CE-1 in the body
Substrates and products: (-)-cocaine + H2O -> O-benzoylecgonine + methanol (CE-1 catalyzed hydrolysis of (-)-cocaine, reaction mechanism of cocaine hydrolysis catalyzed by CE-1, overview. Two reaction steps: a single-step acylation process and a single-step deacylation process. In the transition states of both single-step processes, the cocaine NH group joins the oxyanion hole to form an additional hydrogen bond with the negatively charged carbonyl oxygen atom of the cocaine. The transition states are stabilized by both intermolecular and intramolecular hydrogen bonds with the methyl ester of cocaine, specifically the carbonyl oxygen atom. The rate-limiting transition state is associated with the acylation process)
KM: kinetic analysis is performed for human CE-1-catalyzed cocaine hydrolysis, Michalis-Menten kinetics, thermodynamics, overview
Specific activity: 0.00097 µmol/min/mg (substrate cocaine, pH 7.4, temperature not specified in the publication)
Function: physiological function (carboxylesterase-1 (CE-1) is a crucial enzyme responsible for metabolism/activation/inactivation of xenobiotics (therapeutic agents, prodrugs, abused drugs, and organophosphorus nerve agents etc.) and also involved in many other biological processes. CE-1 is responsible for the methyl ester hydrolysis of cocaine)
pH optimum: 7.4 (assay at)
Names used: carboxylesterase-1; CE-1

Seo, H.H.; Park, A.R.; Lee, H.H.; Park, S.; Han, Y.J.; Hoang, Q.T.N.; Choi, G.J.; Kim, J.C.; Kim, Y.S.; Kim, J.I. A fungus-inducible pepper carboxylesterase exhibits antifungal activity by decomposing the outerlayer of fungal cell walls (2018), Mol. Plant Microbe Interact., 31, 505-515 .
Organisms: Capsicum annuum
Protein: PepEST (Q9LM08)
Function: physiological function (the enzyme is involved in the decomposition of the outmost layer fungal cell walls from plant pathogen Colletotrichum glocosporioides and Colletotrichum coccodes producing 1,2-dithiane-4,5-diol. This compound triggers nekrosis in the fungus and protects the Capsicum plant and fruits from the pathogens attack that cause diseases like anthracnose)
Expression: up-regulated (a Colletotrichum sp. fungus-inducible Capsicum annum carboxylesterase)
Source tissue: fruit
Names used: fungus-inducible pepper carboxylesterase; PepEST

Igetei, J.E.; Liddell, S.; El-Faham, M.; Doenhoff, M.J. Purification of a chymotrypsin-like enzyme present on adult Schistosoma mansoni worms from infected mice and its characterization as a host carboxylesterase (2016), Parasitology, 143, 646-657 .
Organisms: Mus musculus, Rattus norvegicus
Protein: Ces1c (P23953) (random-bred mice, infected with Schistosoma mansoni) [Mus musculus]; Ces1c (P10959) [Rattus norvegicus]
Substrates and products: alpha-naphthyl acetate + H2O -> alpha-naphthol + acetate [Mus musculus, Rattus norvegicus]; beta-naphthyl acetate + H2O -> beta-naphthol + acetate [Mus musculus, Rattus norvegicus]; N-acetyl-DL-phenylalanine beta-naphthyl ester + H2O -> N-acetyl-DL-phenylalanine + beta-naphthol (NAPBNE, a chromogenic substrate of chymotrypsin-like enzymes) [Mus musculus, Rattus norvegicus]
Inhibitors (-): bis-4-nitrophenyl phosphate (BNPP) [Mus musculus, Rattus norvegicus]; PMSF [Mus musculus, Rattus norvegicus]
Function: physiological function (possible role of the enzyme in the mouse host-parasite relationship might be to ease the passage of worms through the host's blood vessels and/or in immune evasion. Immunofluorescent detection of the host-derived enzyme on adult worms) [Mus musculus]
Localisation: extracellular (the enzyme is present in soluble form and on the surface of adult Schistosoma mansoni worms in infected mice) [Mus musculus]; extracellular (the enzyme is soluble) [Rattus norvegicus]
Source tissue: blood plasma [Mus musculus, Rattus norvegicus]
Subunits: x * 85000, about, SDS-PAGE [Mus musculus, Rattus norvegicus]
pH optimum: 7.4 (assay at) [Mus musculus, Rattus norvegicus]
Temperature optimum: 37 °C (assay at) [Mus musculus, Rattus norvegicus]
Purification: purification of a host chymotrypsin-like enzyme present on adult Schistosoma mansoni worms from infected mice, purification of the chymotrypsin-like enzyme from mouse blood plasma by SDS-PAGE [Mus musculus]; purification of the chymotrypsin-like enzyme from rat blood plasma by SDS-PAGE [Rattus norvegicus]
Names used: carboxylesterase 1C [Mus musculus, Rattus norvegicus]; CES 1C [Mus musculus]; Est1C [Mus musculus, Rattus norvegicus]; serine protease-like [Mus musculus, Rattus norvegicus]

He, P.; Zhang, Y.N.; Yang, K.; Li, Z.Q.; Dong, S.L. An antenna-biased carboxylesterase is specifically active to plant volatiles in Spodoptera exigua (2015), Pestic. Biochem. Physiol., 123, 93-100 .
Organisms: Spodoptera exigua
Substrates and products: (E)-2-hexenyl acetate + H2O -> (E)-2-hexenol + acetate; (E)-2-hexenyl butyrate + H2O -> (E)-2-hexenol + butyrate; (Z)-3-hexenyl acetate + H2O -> (Z)-3-hexenol + acetate; (Z)-3-hexenyl butyrate + H2O -> (Z)-3-hexenol + butyrate; (Z)-3-hexenyl caproate + H2O -> (Z)-3-hexenol + caproate; geranyl acetate + H2O -> geraniol + acetate; heptyl acetate + H2O -> heptanol + acetate (lower activity); hexyl acetate + H2O -> hexanol + acetate; no activity with nonyl acetate and unsaturated substrates with higher chain length, substrate specificity, overview; octyl acetate + H2O -> octanol + acetate (lower activity); pentyl acetate + H2O -> pentanol + acetate
KM: 1.086 mM for geranyl acetate (pH 7.4, 28°C); 2.423 mM for (Z)-3-hexenyl caproate (pH 7.4, 28°C); 3.135 mM for (Z)-3-hexenyl butyrate (pH 7.4, 28°C); 4.536 mM for (E)-2-hexenyl butyrate (pH 7.4, 28°C); 4.647 mM for hexyl acetate (pH 7.4, 28°C); 6.265 mM for (Z)-3-hexenyl acetate (pH 7.4, 28°C); 7.795 mM for pentyl acetate (pH 7.4, 28°C); 8.135 mM for (E)-2-hexenyl acetate (pH 7.4, 28°C)
kcat: 0.5 s-1 for geranyl acetate (pH 7.4, 28°C); 1.9 s-1 for (Z)-3-hexenyl caproate (pH 7.4, 28°C); 13.1 s-1 for hexyl acetate (pH 7.4, 28°C); 13.2 s-1 for (Z)-3-hexenyl butyrate (pH 7.4, 28°C); 21.9 s-1 for (Z)-3-hexenyl acetate (pH 7.4, 28°C); 22.5 s-1 for (E)-2-hexenyl butyrate (pH 7.4, 28°C); 26.1 s-1 for (E)-2-hexenyl acetate (pH 7.4, 28°C); 59 s-1 for pentyl acetate (pH 7.4, 28°C)
kcat/KM: 0.45 mM-1 s-1 for geranyl acetate (pH 7.4, 28°C); 0.78 mM-1 s-1 for (Z)-3-hexenyl caproate (pH 7.4, 28°C); 2.82 mM-1 s-1 for hexyl acetate (pH 7.4, 28°C); 3.21 mM-1 s-1 for (E)-2-hexenyl acetate (pH 7.4, 28°C); 3.59 mM-1 s-1 for (Z)-3-hexenyl acetate (pH 7.4, 28°C); 4.21 mM-1 s-1 for (Z)-3-hexenyl butyrate (pH 7.4, 28°C); 4.96 mM-1 s-1 for (E)-2-hexenyl butyrate (pH 7.4, 28°C); 7.57 mM-1 s-1 for pentyl acetate (pH 7.4, 28°C)
Function: evolution (the enzyme shows typical characteristics of the CCE gene family, including the catalytic triad comprised by Ser186, Glu345 and His463); physiological function (SexiCXE10 acts as a general odorant-degrading enzyme and may play and important role in the detection of host plants. Female Spodoptera exigua responds significantly to (Z)-3-hexenyl acetate and other 4 volatiles with 7-10 C chain length, (E)-2-hexenyl acetate, heptyl acetate, octyl acetate and (Z)-3-hexenyl butyrate)
Source tissue: antenna (from 6th instar larva heads, antenna-biased carboxylesterase); larva (6th instar larva)
Subunits: x * 61380, sequence calculation
pH optimum: 9
Temperature optimum: 28 °C (assay at)
pI: 6.32 (sequence calculation)
Cloning: gene SexiCXE10, DNA and amino acid sequence determination and analysis, phylogenetic tree, quantitative PCR expression analysis, recombinant expression of N-terminally His-tagged enzyme with Kozak sequences at N-terminus in High-Five cells of Trichoplusia ni using Autographa californica nucleopolyhedrovirus transfection
Application: drug development (SexiCXE10 acts as a general odorant-degrading enzyme, showing the potential to be a target for developing behavioral antagonists and pesticides against Spodoptera exigua)
Names used: carboxyl/cholinesterase; carboxylesterase; CCE; CXE; general odorant degradation enzyme; GODE; ODE; odorant degradation enzyme; SexiCXE10

Wang, A.H.; Tian, X.G.; Cui, Y.L.; Huo, X.K.; Zhang, B.J.; Deng, S.; Feng, L.; Ma, X.C.; Jia, J.M.; Wang, C. Diterpenoids from the roots of Euphorbia ebracteolata and their inhibitory effects on human carboxylesterase 2 (2018), Phytochemistry, 146, 82-90 .
Organisms: Homo sapiens
Protein: CES2 (O00748)
Inhibitors (-): 13beta,19-dihydroy-3,15-dioxoatis-16-ene-19-O-beta-D-(6'-galloyl)-glucopyranoside; 13beta,19-dihydroy-3,15-dioxoatis-16-ene-19-O-beta-Dglucopyranoside; 4beta,9alpha,16,20-tetrahydroxy-14(13->12)-abeo-12alphaH-1,6-tigliadiene-3,13-dione (competitive inhibition); 4beta,9alpha,20-trihydroxy-14(13->12)-abeo-12alphaH-1,6-tigliadiene-3,13-dione; bisdehydrophorbol; didehydrolangduin A-20-O-beta-D-glucopyranoside; ent-16beta,17-dihydroxyatisan-3-one-19-O-beta-D-(6'-galloyl)-glucopyranoside; ent-16beta,17-dihydroxyatisan-3-one-19-O-beta-D-glucopyranoside; ent-kaurane-16beta,17-diol-3,12-dione-19-O-beta-D-glucopyranoside; ent-kaurane-16beta,17-diol-3-one-19-O-beta-D-(6'-galloyl)-glucopyranoside; ent-kaurane-16beta,17-diol-3-one-19-O-beta-D-glucopyranoside; fischeroside A; fischeroside A-16-O-beta-D-glucopyranoside; ingenol-19-O-beta-D-glucopyranoside; langduin F; diterpenoids and glycosides are isolated from roots of Euphorbia ebracteolata and their inhibitory potency and structure is determined, NMR spectrometric analysis, overview; phorbol-13-acetate; yuexiandajisu D; yuexiandajisu E
Ki: 0.00494 mM for 4beta,9alpha,16,20-tetrahydroxy-14(13->12)-abeo-12alphaH-1,6-tigliadiene-3,13-dione (pH and temperature not specified in the publication)
IC50: 0.00388 mM for 4beta,9alpha,16,20-tetrahydroxy-14(13->12)-abeo-12alphaH-1,6-tigliadiene-3,13-dione (pH and temperature not specified in the publication); 0.00395 mM for 4beta,9alpha,20-trihydroxy-14(13->12)-abeo-12alphaH-1,6-tigliadiene-3,13-dione (pH and temperature not specified in the publication); 0.00447 mM for yuexiandajisu E (pH and temperature not specified in the publication); 0.00479 mM for yuexiandajisu D (pH and temperature not specified in the publication); 0.00499 mM for bisdehydrophorbol (pH and temperature not specified in the publication); 0.00521 mM for langduin F (pH and temperature not specified in the publication); 0.00883 mM for phorbol-13-acetate (pH and temperature not specified in the publication); 0.01346 mM for didehydrolangduin A-20-O-beta-D-glucopyranoside (pH and temperature not specified in the publication); 0.01786 mM for ent-16beta,17-dihydroxyatisan-3-one-19-O-beta-D-(6'-galloyl)-glucopyranoside (pH and temperature not specified in the publication); 0.02168 mM for fischeroside A (pH and temperature not specified in the publication); 0.0293 mM for fischeroside A-16-O-beta-D-glucopyranoside (pH and temperature not specified in the publication); 0.03249 mM for ingenol-19-O-beta-D-glucopyranoside (pH and temperature not specified in the publication); 0.05327 mM for ent-kaurane-16beta,17-diol-3-one-19-O-beta-D-(6'-galloyl)-glucopyranoside (pH and temperature not specified in the publication); 0.1 mM for 13beta,19-dihydroy-3,15-dioxoatis-16-ene-19-O-beta-D-(6'-galloyl)-glucopyranoside (pH and temperature not specified in the publication); 0.1 mM for 13beta,19-dihydroy-3,15-dioxoatis-16-ene-19-O-beta-Dglucopyranoside (pH and temperature not specified in the publication); 0.1 mM for ent-16beta,17-dihydroxyatisan-3-one-19-O-beta-D-glucopyranoside (pH and temperature not specified in the publication); 0.1 mM for ent-kaurane-16beta,17-diol-3,12-dione-19-O-beta-D-glucopyranoside (pH and temperature not specified in the publication); 0.1 mM for ent-kaurane-16beta,17-diol-3-one-19-O-beta-D-glucopyranoside (pH and temperature not specified in the publication)
Function: evolution (the enzyme belongs to the serine protease superfamily)
Source tissue: intestine; liver
Names used: carboxylesterase 2; hCE-2

Chen, C.; Liu, Y.; Shi, X.; Desneux, N.; Han, P.; Gao, X. Elevated carboxylesterase activity contributes to the lambda-cyhalothrin insensitivity in quercetin fed Helicoverpa armigera (Huebner) (2017), PLoS ONE, 12, e0183111 .
Organisms: Helicoverpa armigera
Protein: adults collected from Handan, Hebei Province, China
Substrates and products: 2-nitrophenyl acetate + H2O -> 2-nitrophenol + acetate (crude enzyme extract); lambda-cyhalothrin + H2O -> 3-phenoxybenzyl alcohol + lambda-cyhalothric acid
Inhibitors (-): S,S,S-tributyl phosphorotrithioate (DEF, dynergist DEF can inhibit the activity of carboxylesterase in insect)
Function: metabolism (metabolic pathways of lambda±cyhalothrin, overview); physiological function (elevated carboxylesterase activity and increased hydrolytic metabolic capacity towards lambda-cyhalothrin contributes to the lambda-cyhalothrin insensitivity in quercetin fed Helicoverpa armigera. S,S,S-Tributyl phosphorotrithioate (DEF) treatment shows a synergistic effect on lambda-cyhalothrin toxicity to quercetin-fed Helicoverpa armigera)
Expression: up-regulated (carboxylesterase is significantly induced and activity increased by quercitin within 120 h in Helicoverpa armigera larvae after feeding on quercetin for 48 h)
Source tissue: larva (third-instar larvae); midgut
pH optimum: 7 (assay at)
Temperature optimum: 30 °C (assay at)
Names used: CarE

Boonyuen, U.; Promnares, K.; Junkree, S.; Day, N.; Imwong, M. Efficient in vitro refolding and functional characterization of recombinant human liver carboxylesterase (CES1) expressed in E. coli (2015), Protein Expr. Purif., 107, 68-75 .
Organisms: Homo sapiens
Protein: CES1 (P23141)
Substrates and products: 4-nitrophenyl acetate + H2O -> 4-nitrophenol + acetate
KM: Michaelis-Menten steady-state kinetic; 0.263 mM for 4-nitrophenyl acetate (recombinant refolded His-taggged mutant A270S, pH 7.5, 37°C); 0.389 mM for 4-nitrophenyl acetate (recombinant refolded His-taggged mutant S76N, pH 7.5, 37°C); 0.417 mM for 4-nitrophenyl acetate (recombinant refolded His-taggged mutant D204E, pH 7.5, 37°C); 0.579 mM for 4-nitrophenyl acetate (recombinant refolded His-taggged wild-type enzyme, pH 7.5, 37°C)
kcat: 7.6 s-1 for 4-nitrophenyl acetate (recombinant refolded His-taggged wild-type enzyme, pH 7.5, 37°C); 11 s-1 for 4-nitrophenyl acetate (recombinant refolded His-taggged mutant A270S, pH 7.5, 37°C); 13 s-1 for 4-nitrophenyl acetate (recombinant refolded His-taggged mutant S76N, pH 7.5, 37°C); 20 s-1 for 4-nitrophenyl acetate (recombinant refolded His-taggged mutant D204E, pH 7.5, 37°C)
Specific activity: 73 µmol/min/mg (purified recombinant refolded His-taggged wild-type enzyme, pH 7.5, 37°C, substrate 4-nitrophenyl acetate); 109 µmol/min/mg (purified recombinant refolded His-taggged mutant A270S, pH 7.5, 37°C, substrate 4-nitrophenyl acetate); 128 µmol/min/mg (purified recombinant refolded His-taggged mutant S76N, pH 7.5, 37°C, substrate 4-nitrophenyl acetate); 193 µmol/min/mg (purified recombinant refolded His-taggged mutant D204E, pH 7.5, 37°C, substrate 4-nitrophenyl acetate)
Function: physiological function (human liver carboxylesterase 1 (CES1) plays a critical role in the hydrolysis of various ester- and amide-containing molecules, including active metabolites, drugs and prodrugs)
Localisation: microsome
Source tissue: liver
Post-translational modification: glycoprotein (the enzyme sequence contains one N-glycosylation site)
Variants: A270S (site-directed mutagenesis, recombinant mutant shows increased activity compared to the recombinant wild-type); D204E (site-directed mutagenesis, recombinant mutant shows increased activity compared to the recombinant wild-type); S76N (site-directed mutagenesis, the recombinant mutant shows increased activity compared to the recombinant wild-type)
pH optimum: 7.5 (assay at)
Temperature optimum: 37 °C (assay at)
Cloning: recombinant expression of wild-type and mutant His-tagged enzyme CES1 in Escherichia coli strain BL21(DE3) in inclusion bodies, the recombinant CES1 protein is expressed differently when grown at different temperatures, expression of CES1 grown at 25°C was much higher than in cells grown at 37°C
Purification: recombinant refolded His-taged enzyme from Escherichia coli strain BL21(DE3) by cobalt affinity chromatography using an elution buffer containing 20 mM sodium phosphate, pH 7.4, 300 mM NaCl, 8 M urea, 250 mM imidazole, and 2 mM 2-mercaptoethanol
Renaturation: refolding of recombinant His-tagged CES1 expressed in Escherichia coli inclusion bodies is successful in Tris-HCl at pH 7.5 containing a combination of 1% glycerol and 2 mM 2-mercaptoethanol, whereas a mixture of other additives (trehalose, sorbitol and sucrose) and 2-mercaptoethanol fails to recover a functional protein. His-tagged recombinant CES1 retains its biological activity after refolding and can be used directly without removing the fusion tag
Names used: CES1; human liver carboxylesterase

Cai, X.; Wang, W.; Lin, L.; He, D.; Huang, G.; Shen, Y.; Wei, W.; Wei, D. Autotransporter domain-dependent enzymatic analysis of a novel extremely thermostable carboxylesterase with high biodegradability towards pyrethroid pesticides (2017), Sci. Rep., 7, 3461 .
Organisms: Pseudomonas synxantha, Pseudomonas synxantha PS1
Protein: A0A0K0Q1Y2 (isolated from oil well-produced water) [Pseudomonas synxantha, Pseudomonas synxantha PS1]
Substrates and products: 4-nitrophenyl acetate + H2O -> 4-nitrophenol + acetate [Pseudomonas synxantha, Pseudomonas synxantha PS1]; 4-nitrophenyl butyrate + H2O -> 4-nitrophenol + butyrate (best substrate) [Pseudomonas synxantha, Pseudomonas synxantha PS1]; bifenthrin + H2O -> ? [Pseudomonas synxantha]; carbaryl + H2O -> ? [Pseudomonas synxantha]; cis-cypermethrin + H2O -> ? [Pseudomonas synxantha, Pseudomonas synxantha PS1]; fenpropathrin + H2O -> ? [Pseudomonas synxantha]; fenvalerate + H2O -> ? [Pseudomonas synxantha, Pseudomonas synxantha PS1]; enzyme EstPS1 degrades various pyrethroid pesticides, the hydrolysis efficiencies are dependent on the pyrethroid molecular structure. EstPS1 degrades all the tested pyrethroid pesticides and hydrolyses the p-nitrophenyl esters of medium- to short-chain fatty acids, indicating that EstPS1 is an esterase with broad specificity. EstPS1 hydrolyzes the pesticides at different hydrolysis rates in the following decreasing order: carbaryl, fenpropathrin, trans-cypermethrin, cis-cypermethrin, fenvalerate, and bifenthrin. High activity with 4-nitrophenyl ester substrates at chain lengths of C2-C8, low activity with substrates of C10 and C12 chain length, no activity with C14 and C16 substrates [Pseudomonas synxantha, Pseudomonas synxantha PS1]; trans-cypermethrin + H2O -> ? [Pseudomonas synxantha]
Specific activity: 13.6 µmol/min/mg (purified recombinant wild-type enzyme, substrate carbaryl, pH 8.0, 60°C) [Pseudomonas synxantha]; 973 µmol/min/mg (purified recombinant His-tagged AT-domain truncated enzyme mutant, substrate 4-nitrophenol butyrate, pH 8.0, 60°C) [Pseudomonas synxantha]; 2226 µmol/min/mg (purified recombinant His-tagged wild-type enzyme, substrate 4-nitrophenol butyrate, pH 8.0, 60°C) [Pseudomonas synxantha]
Function: evolution (carboxylesterases are members of the alpha/beta hydrolase family, found in animals, plants, and microorganisms. EstPS1 has a single catalytic domain of the alpha/beta hydrolase family and belongs to the carboxylesterase family. And the EstPS1 carboxylesterase is an intracellular serine hydrolase that belongs to the lipase GDSL-2 family. Members of the GDSL family possess the GDSX motif (equivalent to the classical GXSXG motif of lipases/esterases), in which nucleophilic Ser is located in block I of the protein) [Pseudomonas synxantha]; structure homology analysis, the 640-amino acid carboxylesterase (EstPS1) contains an autotransporter (AT) domain (357-640 amino acids) that strongly improves secretory expression in the heterogeneous system [Pseudomonas synxantha]
Localisation: inner membrane [Pseudomonas synxantha]; intracellular (the AT domain contains an N-terminal signal sequence that targets the enzyme to the Sec machinery in the inner membrane) [Pseudomonas synxantha]
Variants: generation of an AT domain-truncated carboxylesterase (EstPS1DELTAAT) mutant. The mutant shows a clearly decreased secretion rate, owing to the AT domain strongly improving secretory expression in the heterogeneous system. The mutant shows markedly reduced activity and thermostability compared to the wild-type enzyme [Pseudomonas synxantha]
Subunits: x * 68000, about, enzyme without AT domain, sequence calculation [Pseudomonas synxantha]
pH optimum: 8 [Pseudomonas synxantha]
pH range: 6-10 (over 50% of maximal activity within this range, profile overview) [Pseudomonas synxantha]
Temperature optimum: 60 °C [Pseudomonas synxantha]
Temperature range: 30-80 °C (over 80% of maximal activity within this range, profile overview) [Pseudomonas synxantha]
pI: 4.81 (sequence calculation) [Pseudomonas synxantha]
Thermal stability: 60-100 °C (enzyme EstPS1 shows high thermostability, and the half-lives at 60, 70, 80, 90, and 100°C are 14 h, 2 h, 31 min, 10 min, and 1 min, respectively) [Pseudomonas synxantha]
Cloning: DNA and amino acid sequence determination and analysis, genetic organization, sequence comparisons and phylogenetic analysis, recombinant expression of His-tagged wild-type and truncated mutant EstPS1s in Escherichia coli, the mutant enzymes are found predominantly in inclusion bodies, the soluble enzyme is secreted [Pseudomonas synxantha]
Purification: recombinant His-tagged wild-type and truncated mutant EstPS1s from Escherichia coli, the mutant enzymes are solubilized from inclusion bodies [Pseudomonas synxantha]
Names used: EstPS1 [Pseudomonas synxantha]; pyrethroid-hydrolysing esterase [Pseudomonas synxantha]

Correy, G.J.; Carr, P.D.; Meirelles, T.; Mabbitt, P.D.; Fraser, N.J.; Weik, M.; Jackson, C.J. Mapping the accessible conformational landscape of an insect carboxylesterase using conformational ensemble analysis and kinetic crystallography (2016), Structure, 24, 977-987 .
Organisms: Lucilia cuprina
Protein: LcaE7 (Q25252)
Substrates and products: dephosphorylation is the rate-limiting step in the hydrolysis of organophosphates by enzyme LcalphaE7
Inhibitors (-): diethylumbelliferyl phosphate
KM: Michaelis-Menten kinetics
Function: residues Phe100, Met147, and Tyr457 are located near the substrate-binding pocket, multi-conformer modeling of Tyr457. Kinetic analysis of the role of Tyr457 and Met147 reveals catalytic evidence for dynamic coupling
Post-translational modification: phosphoprotein
Variants: M147A (site-directed mutagenesis, the mutant shows altered inhibition kinetics for inhibitor diethylumbelliferyl phosphate compared to wild-type enzyme); Y457A (site-directed mutagenesis, the mutant shows altered inhibition kinetics for inhibitor diethylumbelliferyl phosphate compared to wild-type enzyme)
Crystal structure: for investigation of binding-pocket heterogeneity, several previously published structures of enzyme LcalphaE7 in apostructure, with bound substrate and in phosphorylated form are re-processed to increase the amount of crystallographic data available, conformational selection upon substrate binding (PDB IDs are 5CH3, 5CH5, 5IVD, 5IVI, 5IVH, 5IVK, 4QWM, 4UBI, 4UBJ, 4UBK, 4UBM, 4UBL, 4UBN, 4UBO, 4W1Q, 4W1P, 4W1R, and 4W1S), overview
Names used: alpha-esterase 7; LcalphaE7

Jiang, J.; Chen, X.; Zhong, D. Predominant contributions of carboxylesterase 1 and 2 in hydrolysis of anordrin in humans (2018), Xenobiotica, 48, 533-540 .
Organisms: Homo sapiens
Protein: CES2 (O00748), CES1 (P23141)
Natural substrates and products: 2alpha,17alpha-diethynyl-A-nor-5alpha-androstane-2beta,17beta-diol dipropionate + 2 H2O -> anordiol + 2 propanoate (i.e anordrin)
Substrates and products: fenofibrate + H2O -> ?; phenacetin + H2O -> ?; procaine + H2O -> ?
Inhibitors (-): bis-4-nitrophenyl phosphate (BNPP; BNPP); Digitonin (specifically inhibits CES1); loperamide (specifically inhibits CES2); no inhibition of CES1 by loperamide; no inhibition of CES2 by digitonin; simvastatin (strongly inhibits hydrolytic process of anordrin in liver and intestine microsomes; strongly inhibits hydrolytic process of anordrin in liver and intestine microsomes)
IC50: 0.00694 mM for simvastatin (inhibition of the enzyme in intestinal microsomes, pH 7.4, 37°C); 0.0109 mM for simvastatin (inhibition of the enzyme in liver microsomes, pH 7.4, 37°C)
KM: Michaelis-Menten kinetics, overview; 0.00224 mM for 2alpha,17alpha-diethynyl-A-nor-5alpha-androstane-2beta,17beta-diol dipropionate (intestinal microsomes, pH 7.4, 37°C); 0.00283 mM for 2alpha,17alpha-diethynyl-A-nor-5alpha-androstane-2beta,17beta-diol dipropionate (liver microsomes, pH 7.4, 37°C); 0.0136 mM for 2alpha,17alpha-diethynyl-A-nor-5alpha-androstane-2beta,17beta-diol dipropionate (CES1, pH 7.4, 37°C); 0.0169 mM for 2alpha,17alpha-diethynyl-A-nor-5alpha-androstane-2beta,17beta-diol dipropionate (CES1, pH 7.4, 37°C)
Specific activity: 0.0000544 µmol/min/mg (2alpha,17alpha-diethynyl-A-nor-5alpha-androstane-2beta,17beta-diol dipropionate hydrolysis, intestinal microsomes, pH 7.4, 37°C); 0.000123 µmol/min/mg (2alpha,17alpha-diethynyl-A-nor-5alpha-androstane-2beta,17beta-diol dipropionate hydrolysis, CES1, pH 7.4, 37°C); 0.000137 µmol/min/mg (2alpha,17alpha-diethynyl-A-nor-5alpha-androstane-2beta,17beta-diol dipropionate hydrolysis, CES2, pH 7.4, 37°C); 0.000476 µmol/min/mg (2alpha,17alpha-diethynyl-A-nor-5alpha-androstane-2beta,17beta-diol dipropionate hydrolysis, liver microsomes, pH 7.4, 37°C); 0.00334 µmol/min/mg (procaine hydrolysis, CES2 isozyme, pH 7.4, 37°C); 0.004 µmol/min/mg (procaine hydrolysis, liver microsomes, pH 7.4, 37°C); 0.0928 µmol/min/mg (fenofibrate hydrolysis, CES1 isozyme, pH 7.4, 37°C); 0.213 µmol/min/mg (fenofibrate hydrolysis, liver microsomes, pH 7.4, 37°C); 50.4 µmol/min/mg (phenacetin hydrolysis, liver microsomes, pH 7.4, 37°C); 102 µmol/min/mg (phenacetin hydrolysis, intestinal microsomes, pH 7.4, 37°C)
Function: physiological function (role of carboxylesterases in the hydrolysis of the post-coital contraceptive drug anordrin in humans. CES1 shows a higher activity in liver. Anordriol shows a several fold higher affinity than anordrin for cytosol estrogen receptor); physiological function (role of carboxylesterases in the hydrolysis of the post-coital contraceptive drug anordrin in humans. Isozyme carboxylesterase (CES) 1 contributes more activity than isozyme CES2 in human liver. Anordriol shows a several fold higher affinity than anordrin for cytosol estrogen receptor)
Localisation: microsome
Source tissue: epithelial cell (high expression of CES2 in human intestine epithelial cells); intestine; intestine (CES2 is mainly expressed in the intestine); liver; liver (CES1 is mainly expressed in the liver); no enzyme activity against anordrin in human blood and plasma
pH optimum: 7.4 (assay at)
Temperature optimum: 37 °C (assay at)
Names used: carboxylesterase 1; carboxylesterase 2; CES1; CES2